GH1: innate immunity interactions
Curated in InnateDB. Organism: Homo sapiens.

- GH1 (hGH) physically associates with GHR (physical association). x-ray crystallography, PMID 21889455